L-arginine degradation via ADI pathway in Streptococcus suis (strain 05ZYH33)

Class: Amino-acid degradation

Sub-pathway: carbamoyl phosphate from L-arginine
Step 2 of 2: Ornithine carbamoyltransferase, gene arcB (SSU05_0626), UniProt A4VU03, EC 2.1.3.3
  carbamoyl phosphate + L-ornithine = L-citrulline + phosphate + H(+) [RHEA:19513]
  Location: Cytoplasm
  Function: Reversibly catalyzes the transfer of the carbamoyl group from carbamoyl phosphate (CP) to the N(epsilon) atom of ornithine (ORN) to produce L-citrulline.
  Evidence for the pathway: by sequence model
